Caption: Rcs signal transduction pathway. Phosphate (∼P) transfer from the RcsC kinase via RcsD to the response regulator RcsB is indicated. H/H2 and D refer to phosphorylated histidine and aspartate residues in the signaling proteins. Dotted lines indicate a reversal of the pathway due to the phosphatase activity of RcsCD. Acetyl∼P or unknown phosphodonors (X∼P) are implicated in phosphorylating RcsB independently of RcsC. Pathways positively (arrowhead) or negatively (bar head) influenced by RcsB∼P alone, or in conjunction with the coregulator RcsA, are indicated. Lon protease degrades RcsA. RcsF and IgaA respond to the indicated known or unknown (?) signals to regulate RcsC. OM and IM, outer and inner membrane, respectively. See the text for details. Adapted from reference with the permission of the publisher.
Paper: The RcsCDB Signaling System and Swarming Motility in Salmonella enterica Serovar Typhimurium: Dual Regulation of Flagellar and SPI-2 Virulence Genes  . Qingfeng Wang, et al. J Bacteriol. 2007 Dec;189(23):8447-8457. PMC2168921, F1
Pathway figure: Rcs signal transduction pathway
